Class: enzyme

Ligands:
PF06260933 (inhibitor, inhibition; pIC50 7.8; human; PMID 26617966)
compound 21k [PMID: 34985886] (inhibitor, inhibition; pIC50 7.6; human; PMID 34985886)
compound 25c [PMID: 36649216] (inhibitor, inhibition; pIC50 6.4; human; PMID 36649216)
compound 5 [PMID: 23232060] (inhibitor, inhibition; pIC50 8.5; human; PMID 23232060)
rentosertib (inhibitor, inhibition; pKd 8.4; human; PMID 38459338)
rentosertib (inhibitor, inhibition; pIC50 7.5; human; PMID 38459338)
staurosporine (inhibitor, inhibition; pIC50 8.9; human; PMID 23232060)

Target: TRAF2 and NCK interacting kinase
Family: MSN subfamily
Genes: human TNIK; mouse Tnik; rat Tnik